Organism: Homo sapiens

Receptors in cell-cell communication lists:
PPARA (Peroxisome proliferator-activated receptor alpha): listed by OmniPath ligrecextra
PPARD (Peroxisome proliferator-activated receptor delta): listed by OmniPath ligrecextra
PPARG (Peroxisome proliferator-activated receptor gamma): listed by OmniPath ligrecextra

Ligand: SULT1A1
Protein name: Sulfotransferase 1A1